One subsystem of iEcolC_1368, a genome-scale metabolic model of Escherichia coli ATCC 8739: 5 reactions and 2 genes.

1. 4 hydroxyphenylacetate transport in via proton symport periplasm
   4-Hydroxyphenylacetate [periplasm] + H+ [periplasm] -> 4-Hydroxyphenylacetate [cytosol] + H+ [cytosol]
   Genes: EcolC_3708

2. Tartrate facilitated transport periplasm
   L-tartrate [periplasm] <-> L-tartrate [cytosol]

3. Aminoimidazole riboside facilitated transport periplasm
   Aminoimidazole-riboside [periplasm] <-> Aminoimidazole-riboside [cytosol]

4. L cystine uptake via ABC system periplasm, EC 3.6.3.21
   ATP [cytosol] + L Cystine [periplasm] + H2O [cytosol] -> ADP [cytosol] + L Cystine [cytosol] + H+ [cytosol] + Phosphate [cytosol]

5. Oxaloacetate transport via proton symport 2 H  periplasm
   2 H+ [periplasm] + Oxaloacetate [periplasm] -> 2 H+ [cytosol] + Oxaloacetate [cytosol]
   Genes: EcolC_0189

Genes: EcolC_3708, EcolC_0189

Subsystem: Transport Inner Membrane